A drug

Properties
  Formula: (C16H20N2O2)2. C6H8O7
  Exact mass: 736.3320
  Mol weight: 736.81

Efficacy
  Analgesic, Anti-inflammatory

The drug described above: Perisoxal citrate (JAN)
KEGG drug D01439

Cross-references
  CAS: 2139-25-5
  PubChem: 7848502
  ChEBI: 31982
  LigandBox: D01439
